One subsystem of Haecon_GEMv05, a genome-scale metabolic model of Haemonchus contortus: 12 reactions and 4 genes.

reaction | equation | compartment | EC | gene rule | PMID
MAR02281 | H+ + myristoyl-CoA + NADPH + O2 -> (9E)-tetradecenoyl-CoA + 2 H2O + NADP+ | cytosol | 1.14.19.1 | V3C99_007524 or V3C99_007782 | -
MAR02282 | H+ + myristoyl-CoA + NADPH + O2 -> (7Z)-tetradecenoyl-CoA + 2 H2O + NADP+ | cytosol | 1.14.19.1 | V3C99_007524 or V3C99_007782 | -
MAR02284 | H+ + myristoyl-CoA + NADPH + O2 -> 5-tetradecenoyl-CoA + 2 H2O + NADP+ | cytosol | 1.14.19.1 | V3C99_007524 or V3C99_007782 | -
MAR02286 | H+ + NADPH + O2 + palmitoyl-CoA -> 2 H2O + NADP+ + palmitoleoyl-CoA | cytosol | 1.14.19.1 | V3C99_007524 or V3C99_007782 | -
MAR02287 | H+ + NADPH + O2 + palmitoyl-CoA -> 7-hexadecenoyl-CoA + 2 H2O + NADP+ | cytosol | 1.14.19.1 | V3C99_007524 or V3C99_007782 | -
MAR02292 | H+ + NADPH + O2 + stearoyl-CoA -> (13Z)-octadecenoyl-CoA + 2 H2O + NADP+ | cytosol | 1.14.19.1 | V3C99_007524 or V3C99_007782 | -
MAR02293 | H+ + NADPH + O2 + stearoyl-CoA -> cis-vaccenoyl-CoA + 2 H2O + NADP+ | cytosol | 1.14.19.1 | V3C99_007524 or V3C99_007782 | -
MAR02294 | H+ + NADPH + O2 + stearoyl-CoA -> 2 H2O + NADP+ + oleoyl-CoA | cytosol | 1.14.19.1 | V3C99_007524 or V3C99_007782 | -
MAR02359 | H+ + NADPH + O2 + oleoyl-CoA -> (6Z,9Z)-octadecadienoyl-CoA + 2 H2O + NADP+ | cytosol | 1.14.19.- | V3C99_008394 or V3C99_010365 | -
MAR02295 | H+ + NADPH + O2 + stearoyl-CoA -> (9E)-octadecenoyl-CoA + 2 H2O + NADP+ | cytosol | 1.14.19.1 | V3C99_007524 or V3C99_007782 | -
MAR02296 | H+ + NADPH + O2 + stearoyl-CoA -> (7Z)-octadecenoyl-CoA + 2 H2O + NADP+ | cytosol | 1.14.19.1 | V3C99_007524 or V3C99_007782 | -
MAR02365 | (8Z,11Z)-eicosadienoyl-CoA + H+ + NADPH + O2 -> (5Z,8Z,11Z)-eicosatrienoyl-CoA + 2 H2O + NADP+ | cytosol | 1.14.19.- | V3C99_008394 or V3C99_010365 | -

Genes: V3C99_007524, V3C99_007782, V3C99_008394, V3C99_010365

Subsystem: Fatty acid desaturation (even-chain)